R/M complex (RAD50-MRE11 complex)

Organism: Homo sapiens

Subunits:
Double-strand break repair protein MRE11A (MRE11A, UniProt P49959). Component of the MRN complex, which plays a central role in double-strand break (DSB) repair, DNA recombination, maintenance of telomere integrity and meiosis. The complex possesses single-strand endonuclease activity and double-strand- specific 3'-5' exonuclease activity, which are provided by MRE11A. RAD50 may be required to bind DNA ends and hold them in close proximity. This could facilitate searches for short or long regions of sequence homology in the recombining DNA templates, and may also stimulate the activity of DNA ligases and/or restrict the nuclease activity of MRE11A to prevent nucleolytic degradation past a given point. The complex may also be required for DNA damage signaling via activation of the ATM kinase. In telomeres the MRN complex may modulate t-loop formation
DNA repair protein RAD50 (RAD50, UniProt Q92878), EC 3.6.-.-. Component of the MRN complex, which plays a central role in double-strand break (DSB) repair, DNA recombination, maintenance of telomere integrity and meiosis. The complex possesses single-strand endonuclease activity and double-strand-specific 3'-5' exonuclease activity, which are provided by MRE11A. RAD50 may be required to bind DNA ends and hold them in close proximity. This could facilitate searches for short or long regions of sequence homology in the recombining DNA templates, and may also stimulate the activity of DNA ligases and/or restrict the nuclease activity of MRE11A to prevent nucleolytic degradation past a given point. The complex may also be required for DNA damage signaling via activation of the ATM kinase. In telomeres the MRN complex may modulate t-loop formation.